Altered, Thyroid hormone-dependent gene expression leads to Altered, Amphibian metamorphosis
Key event relationship 2244, AOP-Wiki
Upstream event: Altered, Thyroid hormone-dependent gene expression
Downstream event: Altered, Amphibian metamorphosis

Taxa (evidence): African clawed frog

Part of:
- Type III iodotyrosine deiodinase (DIO3) inhibition leading to altered amphibian metamorphosis (AOP 191)